PflR regulon
Streptococcus uberis 0140J, RegPrecise 3

Biological process: Formate metabolism
Regulator family: DeoR
Regulator locus tag: SUB0157
Regulog: PflR - Streptococcaceae
Regulator type: Transcription factor
Regulation mode: repressor
Size: 5 genes in 3 operons
Method: comparative genomics reconstruction; positions are relative to the first gene's start codon

Regulated operons:
Operon pflA
  Site: ACGTAATTGATTTATTTACGT at -61 (score 5.9)
  pflA (SUB0156): Pyruvate formate-lyase activating enzyme (EC 1.97.1.4)
Operon pflB-tal
  Site: AAGAAACAAAAATGTTTACGA at -42 (score 5.3)
  pflB (SUB0160): Pyruvate formate-lyase (EC 2.3.1.54)
  tal (SUB0161): transaldolase family protein
Operon pflR-SPy2053
  Site: ACGTAAATAAATCAATTACGT at -86 (score 6)
  pflR (SUB0157): Pyruvate-formate lyase operon transcriptional regulator, DeoR family
  SPy2053 (SUB0158): Predicted transcriptional regulator, DeoR family
